An enzyme

[Reaction]
* 2,4-diacetylphloroglucinol + H2O = 2-acetylphloroglucinol + acetate

[Reactions in KEGG]
* 2,4-Diacetylphloroglucinol + H2O <=> 2-Acetylphloroglucinol + Acetate (R12392)

[Substrates]
* 2,4-diacetylphloroglucinol; H2O

[Products]
* 2-acetylphloroglucinol; acetate

The enzyme described above: 2,4-diacetylphloroglucinol hydrolase
EC 3.7.1.24
Class: Hydrolases > Acting on carbon-carbon bonds > In ketonic substances
Systematic name: 2,4-diacetylphloroglucinol acetylhydrolase
Also called: PhlG

[Comment]
* Requires Zn2+. Isolated from the bacteria Pseudomonas fluorescens, Pseudomonas sp. YGJ3 and Mycobacterium abscessus 103. It reduces the antibiotic activity of 2,4-diacetylphloroglucinol.

[Orthologs]
* 2,4-diacetylphloroglucinol hydrolase (phlG, K23519)

[History]
* EC 3.7.1.24 created 2019

[References]
* Bottiglieri M and Keel C. Characterization of PhlG, a hydrolase that specifically degrades the antifungal compound 2,4-diacetylphloroglucinol in the biocontrol agent Pseudomonas fluorescens CHA0. Appl Environ Microbiol 72:418-27 (2006) PMID:16391073
* He YX et al. Crystal structure and computational analyses provide insights into the catalytic mechanism of 2,4-diacetylphloroglucinol hydrolase PhlG from Pseudomonas fluorescens. J Biol Chem 285:4603-11 (2010) PMID:20018877
* Saitou H et al. Molecular and catalytic properties of 2,4-diacetylphloroglucinol hydrolase (PhlG) from Pseudomonas sp. YGJ3. Biosci Biotechnol Biochem 76:1239-41 (2012) PMID:22790955
* Zhang Z et al. Crystallization and preliminary X-ray diffraction analysis of a putative carbon-carbon bond hydrolase from Mycobacterium abscessus 103. Acta Crystallogr F Struct Biol Commun 71:239-42 (2015) PMID:25664803
